2-pyrone
Cricetulus griseus, Comparative Toxicogenomics Database, MeSH C584017

Interactions in context:
- BRCA2 protein affects the susceptibility to 2-pyrone (PMID 23867916)

Effects on cell and tissue processes:
- BRCA2 protein affects the reaction [2-pyrone affects positive regulation of response to DNA damage stimulus], in Lung, Cell Line (PMID 23867916)
